Pyridoxal 5'-phosphate salvage in Leptospira borgpetersenii serovar Hardjo-bovis (strain JB197)

Class: Cofactor metabolism

Sub-pathway: pyridoxal 5'-phosphate from pyridoxamine 5'-phosphate
Step 1 of 1: Pyridoxine/pyridoxamine 5'-phosphate oxidase, gene pdxH (LBJ_2141), UniProt Q04R37, EC 1.4.3.5
  pyridoxamine 5'-phosphate + O2 + H2O = pyridoxal 5'-phosphate + H2O2 + NH4(+) [RHEA:15817]
  pyridoxine 5'-phosphate + O2 = pyridoxal 5'-phosphate + H2O2 [RHEA:15149]
  Cofactors: FMN
  Function: Catalyzes the oxidation of either pyridoxine 5'-phosphate (PNP) or pyridoxamine 5'-phosphate (PMP) into pyridoxal 5'-phosphate (PLP).
  Evidence for the pathway: by sequence model

Sub-pathway: pyridoxal 5'-phosphate from pyridoxine 5'-phosphate
Step 1 of 1: Pyridoxine/pyridoxamine 5'-phosphate oxidase, gene pdxH (LBJ_2141), UniProt Q04R37, EC 1.4.3.5
  pyridoxamine 5'-phosphate + O2 + H2O = pyridoxal 5'-phosphate + H2O2 + NH4(+) [RHEA:15817]
  pyridoxine 5'-phosphate + O2 = pyridoxal 5'-phosphate + H2O2 [RHEA:15149]
  Cofactors: FMN
  Function: Catalyzes the oxidation of either pyridoxine 5'-phosphate (PNP) or pyridoxamine 5'-phosphate (PMP) into pyridoxal 5'-phosphate (PLP).
  Evidence for the pathway: by sequence model
